Caption: (A) The Sonic Hedgehog (Hh) pathway begins with the release of the Sonic Hh ligand from Purkinje cells onto EGL NPCs where it binds and inhibits the Patched receptor. Since activation of the Patched receptor normally represses Smoothened (Smo) activity, this reduces inhibition of Smo leading to a downstream activation of Gli transcription factors. (B) The Hh antagonists (HAs) vismodegib, cyclopamine, and jervine antagonize the Hh pathway at the level of Smo. (C) Hh stimulation transitions EGL NPCs into a “Primed for Death” state that converts inactivated Bax (iBAX) into an activated form (aBAX) that can produce apoptosis. (D) However, aBAX is prevented from producing apoptosis by the Bcl-xL anti-apoptotic protein. (E) Since Bcl-xL is the only thing preventing apoptosis, its inhibition by a BH3 sensitizer allows aBAX to initiate apoptosis (F). (G) We hypothesize that Hedgehog stimulation acts as a survival signal by inhibiting the production of a BH3-only sensitizer that would otherwise block Bcl-xL and allow aBAX to produce apoptosis.
Paper: Hedgehog regulates cerebellar progenitor cell and medulloblastoma apoptosis. Kevin Kiyoshi Noguchi, et al. Neurobiol Dis. ;83:35-43. PMC4674325, F5
Pathway figure: Hedgehog regulates cerebellar progenitor cell and medulloblastoma apoptosis
